Curated chemical-gene interactions, Comparative Toxicogenomics Database (part 2 of 2)
Organism: Homo sapiens

- Arsenic Trioxide inhibits the reaction [the compound binds to IL36A protein] (PMID 26598702)
- Arsenic Trioxide inhibits the reaction [the compound binds to IL3RA protein] (PMID 26598702)
- Arsenic Trioxide inhibits the reaction [the compound binds to ILKAP protein] (PMID 26598702)
- Arsenic Trioxide inhibits the reaction [the compound binds to JOSD2 protein] (PMID 26598702)
- sodium arsenite inhibits the reaction [the compound binds to KAT5 protein] (PMID 28837777)
- zinc chloride affects the reaction [the compound binds to KAT5 protein] (PMID 28837777)
- Arsenic Trioxide inhibits the reaction [the compound binds to KCTD5 protein] (PMID 26598702)
- Arsenic Trioxide inhibits the reaction [the compound binds to KCTD9 protein] (PMID 26598702)
- Arsenic Trioxide inhibits the reaction [the compound binds to KHK protein] (PMID 26598702)
- Arsenic Trioxide inhibits the reaction [the compound binds to KLHL14 protein] (PMID 26598702)
- Arsenic Trioxide inhibits the reaction [the compound binds to KLHL32 protein] (PMID 26598702)
- Arsenic Trioxide inhibits the reaction [the compound binds to KRTAP19-1 protein] (PMID 26598702)
- Arsenic Trioxide inhibits the reaction [the compound binds to LASP1 protein] (PMID 26598702)
- Arsenic Trioxide inhibits the reaction [the compound binds to LGALSL protein] (PMID 26598702)
- Arsenic Trioxide inhibits the reaction [the compound binds to LIMD1 protein] (PMID 26598702)
- Arsenic Trioxide inhibits the reaction [the compound binds to LITAF protein] (PMID 26598702)
- Arsenic Trioxide inhibits the reaction [the compound binds to LPAR4 protein] (PMID 26598702)
- Arsenic Trioxide inhibits the reaction [the compound binds to LRRK1 protein] (PMID 26598702)
- Arsenic Trioxide inhibits the reaction [the compound binds to LSM12 protein] (PMID 26598702)
- Arsenic Trioxide inhibits the reaction [the compound binds to LYPLA2 protein] (PMID 26598702)
- Arsenic Trioxide inhibits the reaction [the compound binds to MAP2K2 protein] (PMID 26598702)
- Arsenic Trioxide inhibits the reaction [the compound binds to MAPK11 protein] (PMID 26598702)
- Arsenic Trioxide inhibits the reaction [the compound binds to MAT2B protein] (PMID 26598702)
- Arsenic Trioxide inhibits the reaction [the compound binds to MCM2 protein] (PMID 26598702)
- Arsenic Trioxide inhibits the reaction [the compound binds to MCM7 protein] (PMID 26598702)
- Arsenic Trioxide inhibits the reaction [the compound binds to MDFI protein] (PMID 26598702)
- Arsenic Trioxide inhibits the reaction [the compound binds to MDH1 protein] (PMID 26598702)
- Arsenic Trioxide inhibits the reaction [the compound binds to MED1 protein] (PMID 26598702)
- Arsenic Trioxide inhibits the reaction [the compound binds to MESD protein] (PMID 26598702)
- Arsenic Trioxide inhibits the reaction [the compound binds to METAP1 protein] (PMID 26598702)
- Arsenic Trioxide inhibits the reaction [the compound binds to METTL1 protein] (PMID 26598702)
- Arsenic Trioxide inhibits the reaction [the compound binds to MICU3 protein] (PMID 26598702)
- Arsenic Trioxide inhibits the reaction [the compound binds to MIF protein] (PMID 26598702)
- Arsenic Trioxide inhibits the reaction [the compound binds to MRPL37 protein] (PMID 26598702)
- Arsenic Trioxide inhibits the reaction [the compound binds to MSH2 protein] (PMID 26598702)
- Arsenic Trioxide inhibits the reaction [the compound binds to MT1G protein] (PMID 26598702)
- Arsenic Trioxide inhibits the reaction [the compound binds to MT1H protein] (PMID 26598702)
- Arsenic Trioxide inhibits the reaction [the compound binds to MT1JP protein] (PMID 26598702)
- Arsenic Trioxide inhibits the reaction [the compound binds to MT1X protein] (PMID 26598702)
- Arsenic Trioxide inhibits the reaction [the compound binds to MT2A protein] (PMID 26598702)
- Arsenic Trioxide inhibits the reaction [the compound binds to MT3 protein] (PMID 26598702)
- Arsenic Trioxide inhibits the reaction [the compound binds to MTAP protein] (PMID 26598702)
- Arsenic Trioxide inhibits the reaction [the compound binds to MTF2 protein] (PMID 26598702)
- Arsenic Trioxide inhibits the reaction [the compound binds to MTFR1L protein] (PMID 26598702)
- Arsenic Trioxide inhibits the reaction [the compound binds to MYBPH protein] (PMID 26598702)
- Arsenic Trioxide inhibits the reaction [the compound binds to NABP1 protein] (PMID 26598702)
- Arsenic Trioxide inhibits the reaction [the compound binds to NANP protein] (PMID 26598702)
- Arsenic Trioxide inhibits the reaction [the compound binds to NANS protein] (PMID 26598702)
- Arsenic Trioxide inhibits the reaction [the compound binds to NAPB protein] (PMID 26598702)
- Arsenic Trioxide inhibits the reaction [the compound binds to NAPG protein] (PMID 26598702)
- Arsenic Trioxide inhibits the reaction [the compound binds to NBPF4 protein] (PMID 26598702)
- Arsenic Trioxide inhibits the reaction [the compound binds to NDOR1 protein] (PMID 26598702)
- Arsenic Trioxide inhibits the reaction [the compound binds to NPHP4 protein] (PMID 26598702)
- Arsenic Trioxide inhibits the reaction [the compound binds to NPLOC4 protein] (PMID 26598702)
- Arsenic Trioxide inhibits the reaction [the compound binds to NSDHL protein] (PMID 26598702)
- Arsenic Trioxide inhibits the reaction [the compound binds to NTAQ1 protein] (PMID 26598702)
- Arsenic Trioxide inhibits the reaction [the compound binds to NUBP1 protein] (PMID 26598702)
- Arsenic Trioxide inhibits the reaction [the compound binds to NUDT10 protein] (PMID 26598702)
- Arsenic Trioxide inhibits the reaction [the compound binds to NUDT12 protein] (PMID 26598702)
- Arsenic Trioxide inhibits the reaction [the compound binds to NUDT4 protein] (PMID 26598702)
- Arsenic Trioxide inhibits the reaction [the compound binds to ODC1 protein] (PMID 26598702)
- Arsenic Trioxide inhibits the reaction [the compound binds to OLIG2 protein] (PMID 26598702)
- Arsenic Trioxide inhibits the reaction [the compound binds to OPTN protein] (PMID 26598702)
- Arsenic Trioxide inhibits the reaction [the compound binds to OVOL2 protein] (PMID 26598702)
- Arsenic Trioxide inhibits the reaction [the compound binds to PABPC4 protein] (PMID 26598702)
- Arsenic Trioxide inhibits the reaction [the compound binds to PACSIN2 protein] (PMID 26598702)
- Arsenic Trioxide inhibits the reaction [the compound binds to PAK2 protein] (PMID 26598702)
- Arsenic Trioxide inhibits the reaction [the compound binds to PCBP1 protein] (PMID 26598702)
- Arsenic Trioxide inhibits the reaction [the compound binds to PCBP2 protein] (PMID 26598702)
- Arsenic Trioxide inhibits the reaction [the compound binds to PCDH17 protein] (PMID 26598702)
- Arsenic Trioxide inhibits the reaction [the compound binds to PCSK7 protein] (PMID 26598702)
- Arsenic Trioxide inhibits the reaction [the compound binds to PDCD2 protein] (PMID 26598702)
- Arsenic Trioxide inhibits the reaction [the compound binds to PFN2 protein] (PMID 26598702)
- Arsenic Trioxide inhibits the reaction [the compound binds to PFN4 protein] (PMID 26598702)
- Arsenic Trioxide inhibits the reaction [the compound binds to PGD protein] (PMID 26598702)
- Arsenic Trioxide inhibits the reaction [the compound binds to PGK1 protein] (PMID 26598702)
- Dimercaprol inhibits the reaction [the compound binds to PGK1 protein] (PMID 26598702)
- Arsenic Trioxide inhibits the reaction [the compound binds to PGM1 protein] (PMID 26598702)
- Arsenic Trioxide inhibits the reaction [the compound binds to PGM3 protein] (PMID 26598702)
- Arsenic Trioxide inhibits the reaction [the compound binds to PHB1 protein] (PMID 26598702)
- Arsenic Trioxide inhibits the reaction [the compound binds to PHGDH protein] (PMID 26598702)
- Arsenic Trioxide inhibits the reaction [the compound binds to PHOSPHO2 protein] (PMID 26598702)
- Arsenic Trioxide inhibits the reaction [the compound binds to PHYHIPL protein] (PMID 26598702)
- Arsenic Trioxide inhibits the reaction [the compound binds to PIGH protein] (PMID 26598702)
- Arsenic Trioxide inhibits the reaction [the compound binds to PIP4P1 protein] (PMID 26598702)
- Arsenic Trioxide inhibits the reaction [the compound binds to PKNOX2 protein] (PMID 26598702)
- Arsenic Trioxide inhibits the reaction [the compound binds to PLA2G6 protein] (PMID 26598702)
- Arsenic Trioxide inhibits the reaction [the compound binds to PLA2R1 protein] (PMID 26598702)
- Arsenic Trioxide inhibits the reaction [the compound binds to PLCD1 protein] (PMID 26598702)
- Arsenic Trioxide inhibits the reaction [the compound binds to PLEKHM2 protein] (PMID 26598702)
- Arsenic Trioxide inhibits the reaction [the compound binds to PML protein] (PMID 26598702)
- Dimercaprol inhibits the reaction [the compound binds to PML protein] (PMID 26598702)
- Arsenic Trioxide inhibits the reaction [the compound binds to POLD1 protein] (PMID 26598702)
- Arsenic Trioxide inhibits the reaction [the compound binds to PPIL3 protein] (PMID 26598702)
- Arsenic Trioxide inhibits the reaction [the compound binds to PPM1A protein] (PMID 26598702)
- Arsenic Trioxide inhibits the reaction [the compound binds to PRCC protein] (PMID 26598702)
- Arsenic Trioxide inhibits the reaction [the compound binds to PRMT5 protein] (PMID 26598702)
- Arsenic Trioxide inhibits the reaction [the compound binds to PRNP protein] (PMID 26598702)
- Arsenic Trioxide inhibits the reaction [the compound binds to PRPS2 protein] (PMID 26598702)
- Arsenic Trioxide inhibits the reaction [the compound binds to PSMB6 protein] (PMID 26598702)
- Arsenic Trioxide inhibits the reaction [the compound binds to PSMC3 protein] (PMID 26598702)
- Arsenic Trioxide inhibits the reaction [the compound binds to PSMD3 protein] (PMID 26598702)
- Arsenic Trioxide inhibits the reaction [the compound binds to PSMD7 protein] (PMID 26598702)
- Arsenic Trioxide inhibits the reaction [the compound binds to RAB17 protein] (PMID 26598702)
- Arsenic Trioxide inhibits the reaction [the compound binds to RAB2B protein] (PMID 26598702)
- Arsenic Trioxide inhibits the reaction [the compound binds to RABL3 protein] (PMID 26598702)
- Arsenic Trioxide inhibits the reaction [the compound binds to RAD23A protein] (PMID 26598702)
- Arsenic Trioxide inhibits the reaction [the compound binds to RAP1GDS1 protein] (PMID 26598702)
- Arsenic Trioxide inhibits the reaction [the compound binds to RBM12 protein] (PMID 26598702)
- Arsenic Trioxide inhibits the reaction [the compound binds to RBP1 protein] (PMID 26598702)
- Arsenic Trioxide inhibits the reaction [the compound binds to RBP2 protein] (PMID 26598702)
- Arsenic Trioxide inhibits the reaction [the compound binds to RMI2 protein] (PMID 26598702)
- Arsenic Trioxide inhibits the reaction [the compound binds to RNF144A protein] (PMID 26598702)
- Arsenic Trioxide inhibits the reaction [the compound binds to RNH1 protein] (PMID 26598702)
- Arsenic Trioxide inhibits the reaction [the compound binds to RNPEP protein] (PMID 26598702)
- Arsenic Trioxide inhibits the reaction [the compound binds to ROMO1 protein] (PMID 26598702)
- Arsenic Trioxide inhibits the reaction [the compound binds to RP2 protein] (PMID 26598702)
- Arsenic Trioxide inhibits the reaction [the compound binds to RPF2 protein] (PMID 26598702)
- Arsenic Trioxide inhibits the reaction [the compound binds to RPS6KB2 protein] (PMID 26598702)
- Arsenic Trioxide inhibits the reaction [the compound binds to RPSA protein] (PMID 26598702)
- Arsenic Trioxide inhibits the reaction [the compound binds to RRM1 protein] (PMID 26598702)
- Arsenic Trioxide inhibits the reaction [the compound binds to RUVBL1 protein] (PMID 26598702)
- Arsenic Trioxide inhibits the reaction [the compound binds to RUVBL2 protein] (PMID 26598702)
- Arsenic Trioxide inhibits the reaction [the compound binds to SAT2 protein] (PMID 26598702)
- Arsenic Trioxide inhibits the reaction [the compound binds to SBSN protein] (PMID 26598702)
- Arsenic Trioxide inhibits the reaction [the compound binds to SCARB2 protein] (PMID 26598702)
- Arsenic Trioxide inhibits the reaction [the compound binds to SCIN protein] (PMID 26598702)
- Arsenic Trioxide inhibits the reaction [the compound binds to SCLY protein] (PMID 26598702)
- Arsenic Trioxide inhibits the reaction [the compound binds to SENP1 protein] (PMID 26598702)
- Arsenic Trioxide inhibits the reaction [the compound binds to SEPTIN2 protein] (PMID 26598702)
- Arsenic Trioxide inhibits the reaction [the compound binds to SGTB protein] (PMID 26598702)
- Arsenic Trioxide inhibits the reaction [the compound binds to SH3D19 protein] (PMID 26598702)
- Arsenic Trioxide inhibits the reaction [the compound binds to SH3GL2 protein] (PMID 26598702)
- Arsenic Trioxide inhibits the reaction [the compound binds to SIRT5 protein] (PMID 26598702)
- Arsenic Trioxide inhibits the reaction [the compound binds to SLC45A4 protein] (PMID 26598702)
- Arsenic Trioxide inhibits the reaction [the compound binds to SMPDL3A protein] (PMID 26598702)
- Arsenic Trioxide inhibits the reaction [the compound binds to SMR3A protein] (PMID 26598702)
- Arsenic Trioxide inhibits the reaction [the compound binds to SNX12 protein] (PMID 26598702)
- Arsenic Trioxide inhibits the reaction [the compound binds to SPACA9 protein] (PMID 26598702)
- Arsenic Trioxide inhibits the reaction [the compound binds to SPDYC protein] (PMID 26598702)
- Arsenic Trioxide inhibits the reaction [the compound binds to SPEG protein] (PMID 26598702)
- Arsenic Trioxide inhibits the reaction [the compound binds to SPINT1 protein] (PMID 26598702)
- Arsenic Trioxide inhibits the reaction [the compound binds to SPR protein] (PMID 26598702)
- Arsenic Trioxide inhibits the reaction [the compound binds to SPRR2G protein] (PMID 26598702)
- Arsenic Trioxide inhibits the reaction [the compound binds to SPRR3 protein] (PMID 26598702)
- Arsenic Trioxide inhibits the reaction [the compound binds to SPRYD7 protein] (PMID 26598702)
- Arsenic Trioxide inhibits the reaction [the compound binds to SRI protein] (PMID 26598702)
- Arsenic Trioxide inhibits the reaction [the compound binds to STAT4 protein] (PMID 26598702)
- Arsenic Trioxide inhibits the reaction [the compound binds to STIP1 protein] (PMID 26598702)
- Arsenic Trioxide inhibits the reaction [the compound binds to STOML2 protein] (PMID 26598702)
- Arsenic Trioxide inhibits the reaction [the compound binds to STUB1 protein] (PMID 26598702)
- Arsenic Trioxide inhibits the reaction [the compound binds to SYNJ2BP protein] (PMID 26598702)
- Arsenic Trioxide inhibits the reaction [the compound binds to TAGLN protein] (PMID 26598702)
- Arsenic Trioxide inhibits the reaction [the compound binds to TENT5C protein] (PMID 26598702)
- Arsenic Trioxide inhibits the reaction [the compound binds to TERF2IP protein] (PMID 26598702)
- Arsenic Trioxide inhibits the reaction [the compound binds to TES protein] (PMID 26598702)
- Arsenic Trioxide inhibits the reaction [the compound binds to THOC3 protein] (PMID 26598702)
- Arsenic Trioxide inhibits the reaction [the compound binds to THOP1 protein] (PMID 26598702)
- Arsenic Trioxide inhibits the reaction [the compound binds to TIGAR protein] (PMID 26598702)
- Arsenic Trioxide inhibits the reaction [the compound binds to TKT protein] (PMID 26598702)
- Arsenic Trioxide inhibits the reaction [the compound binds to TLE5 protein] (PMID 26598702)
- Arsenic Trioxide inhibits the reaction [the compound binds to TMEM128 protein] (PMID 26598702)
- Arsenic Trioxide inhibits the reaction [the compound binds to TMEM130 protein] (PMID 26598702)
- Arsenic Trioxide inhibits the reaction [the compound binds to TNNT2 protein] (PMID 26598702)
- Arsenic Trioxide inhibits the reaction [the compound binds to TOMM34 protein] (PMID 26598702)
- Arsenic Trioxide inhibits the reaction [the compound binds to TOX4 protein] (PMID 26598702)
- Arsenic Trioxide inhibits the reaction [the compound binds to TPI1 protein] (PMID 26598702)
- Arsenic Trioxide inhibits the reaction [the compound binds to TPM3P9 protein] (PMID 26598702)
- Arsenic Trioxide inhibits the reaction [the compound binds to TPMT protein] (PMID 26598702)
- Arsenic Trioxide inhibits the reaction [the compound binds to TPO protein] (PMID 26598702)
- Arsenic Trioxide inhibits the reaction [the compound binds to TRIM10 protein] (PMID 26598702)
- Arsenic Trioxide inhibits the reaction [the compound binds to TRIM27 protein] (PMID 26598702)
- Arsenic Trioxide inhibits the reaction [the compound binds to TRUB1 protein] (PMID 26598702)
- Arsenic Trioxide inhibits the reaction [the compound binds to TSPAN31 protein] (PMID 26598702)
- Arsenic Trioxide inhibits the reaction [the compound binds to TTC1 protein] (PMID 26598702)
- Arsenic Trioxide inhibits the reaction [the compound binds to TYMP protein] (PMID 26598702)
- Arsenic Trioxide inhibits the reaction [the compound binds to TYW3 protein] (PMID 26598702)
- Arsenic Trioxide inhibits the reaction [the compound binds to UBA5 protein] (PMID 26598702)
- Arsenic Trioxide inhibits the reaction [the compound binds to UBE2D2 protein] (PMID 26598702)
- Arsenic Trioxide inhibits the reaction [the compound binds to UBE2Z protein] (PMID 26598702)
- Arsenic Trioxide inhibits the reaction [the compound binds to VCF2 protein] (PMID 26598702)
- Arsenic Trioxide inhibits the reaction [the compound binds to VPS37B protein] (PMID 26598702)
- Arsenic Trioxide inhibits the reaction [the compound binds to WIPF1 protein] (PMID 26598702)
- Arsenic Trioxide inhibits the reaction [the compound binds to YKT6 protein] (PMID 26598702)
- Arsenic Trioxide inhibits the reaction [the compound binds to YPEL5 protein] (PMID 26598702)
- Arsenic Trioxide inhibits the reaction [the compound binds to ZHX3 protein] (PMID 26598702)
- Arsenic Trioxide inhibits the reaction [the compound binds to ZNF213 protein] (PMID 26598702)
- Arsenic Trioxide inhibits the reaction [the compound binds to ZNF428 protein] (PMID 26598702)
- Arsenic Trioxide inhibits the reaction [the compound binds to ZNF576 protein] (PMID 26598702)
- Arsenic Trioxide inhibits the reaction [the compound binds to ZNF641 protein] (PMID 26598702)
- Arsenic Trioxide inhibits the reaction [the compound binds to ZNF81 protein] (PMID 26598702)
- Arsenic Trioxide inhibits the reaction [the compound binds to ZPR1 protein] (PMID 26598702)
- Arsenic Trioxide inhibits the reaction [the compound binds to ZSCAN2 protein] (PMID 26598702)

Compound: 4-aminophenylarsenoxide (MeSH C032642)
